C1RL-AS1 (Homo sapiens): relations recorded in Comparative Toxicogenomics Database

C1RL-AS1 is affected by 4,4'-sulfonyldiphenol [PMID 31601247]; aristolochic acid A [PMID 33212167]; benzo[a]pyrene [PMID 27901495, 32234424]; butanal [PMID 26079696]; cadmium dichloride [PMID 26472689]; diuron [PMID 35967413]; gold molecular entity [PMID 34973136]; methotrexate [PMID 24449571]; nickel atom [PMID 25583101]; tris(2-butoxyethyl) phosphate [PMID 29024780].